Nicotinate phosphoribosyltransferase (NPT1, YOR209C, UniProt P39683); also called NAPRTase

Organism: Saccharomyces cerevisiae S288C
EC: 6.3.4.21
Location: Cytoplasm. Nucleus
General function: Involved in nicotinate phosphoribosyltransferase activity
Specific function: Essential for growth under anaerobic conditions

Reactions:
water + Adenosine triphosphate + Phosphoribosyl pyrophosphate + Nicotinic acid => Nicotinic acid mononucleotide + Pyrophosphate + ADP + phosphate
Nicotinic acid + hydron + Phosphoribosyl pyrophosphate => Pyrophosphate + Nicotinic acid mononucleotide

Pathways:
NAD metabolism (PW002421); Nicotinate and nicotinamide metabolism (ec00760)

Metabolites:
Adenosine triphosphate; Nicotinic acid mononucleotide; Pyrophosphate; Nicotinic acid; Phosphoribosyl pyrophosphate; nicotinic acid D-ribonucleotide; hydron; water; phosphate; ADP

Gene Ontology:
Component: cell part; intracellular part; cytoplasm
Function: transferase activity, transferring pentosyl groups; catalytic activity; transferase activity; transferase activity, transferring glycosyl groups; nicotinate phosphoribosyltransferase activity
Process: cofactor metabolic process; coenzyme metabolic process; coenzyme biosynthetic process; pyridine nucleotide biosynthetic process; metabolic process; nicotinamide nucleotide biosynthetic process; NAD biosynthetic process; nitrogen compound metabolic process; nucleotide biosynthetic process; cellular nitrogen compound metabolic process; nucleobase, nucleoside, nucleotide and nucleic acid metabolic process; nicotinate nucleotide biosynthetic process; nucleobase, nucleoside and nucleotide metabolic process; nucleoside phosphate metabolic process; nucleotide metabolic process; cellular metabolic process

References:
PMID 9169874, PMID 8516295, PMID 12062417, PMID 14562095, PMID 14562106